ZNF511: innate immunity interactions
Curated in InnateDB. Organism: Homo sapiens.

ZNF511 interacts with ABI1 (physical association). anti tag coimmunoprecipitation, epithelial cell, embryonic kidney cell line, PMID 26186194
ZNF511 interacts with ABI2 (physical association). anti tag coimmunoprecipitation, epithelial cell, embryonic kidney cell line, PMID 26186194
ZNF511 interacts with CYFIP1 (physical association). anti tag coimmunoprecipitation, epithelial cell, embryonic kidney cell line, PMID 26186194
ZNF511 interacts with CYFIP2 (physical association). anti tag coimmunoprecipitation, epithelial cell, embryonic kidney cell line, PMID 26186194
ZNF511 interacts with KLHL15 (physical association). anti tag coimmunoprecipitation, epithelial cell, embryonic kidney cell line, PMID 26186194
ZNF511 interacts with NCKAP1 (physical association). anti tag coimmunoprecipitation, epithelial cell, embryonic kidney cell line, PMID 26186194
ZNF511 interacts with RAD50 (physical association). anti tag coimmunoprecipitation, epithelial cell, embryonic kidney cell line, PMID 26186194
ZNF511 interacts with TMCO6 (physical association). anti tag coimmunoprecipitation, epithelial cell, embryonic kidney cell line, PMID 26186194
ZNF511 interacts with WASF1 (physical association). anti tag coimmunoprecipitation, epithelial cell, embryonic kidney cell line, PMID 26186194
ZNF511 interacts with WASF2 (physical association). anti tag coimmunoprecipitation, epithelial cell, embryonic kidney cell line, PMID 26186194